BioModels BIOMD0000000092: Fuentes2005_ZymogenActivation

Organism: cellular organisms
Publication: PMID 15634334
Annotated as: GO:0031638

.
.
.
SBML level 2 code generated for the JWS Online project by Jacky Snoep using PySCeS
Run this model online at http://jjj.biochem.sun.ac.za
To cite JWS Online please refer to: Olivier, B.G. and Snoep, J.L. (2004) Web-based modelling using JWS Online , Bioinformatics, 20:2143-2144
.
.
.
.
.
.
The model reproduces Fig 1A of the paper. The model was successfully tested on MathSBML.

Compartments: compartment (size 1) GO:0005623

Species
- Zymogen: symbol z; initial 2.4e-05; GO:0042588
- Enzyme: symbol e; initial 0
- Peptide: symbol w; initial 0
- Enzyme-Substrate complex: symbol ez; initial 0; GO:0043234

Reactions
1. Intramolecular autoactivation: Zymogen <=> Peptide + Enzyme
   rate = compartment * k1 * z
   with k1 = 0.004 sec inv
   GO:0043085
2. Intermolecular autoactivation-Complex formation: Zymogen + Enzyme <=> Enzyme-Substrate complex
   rate = compartment * (k21 * e * z - k22 * ez)
   with k21 = 1000 M inv sec inv, k22 = 0.00021 sec inv
   GO:0019899
3. Intermolecular autoactivation-Enzyme release: Enzyme-Substrate complex <=> Peptide + 2 Enzyme
   rate = compartment * k3 * ez
   with k3 = 0.00054 sec inv
   GO:0043085